spiruchostatin A
Rattus norvegicus, Comparative Toxicogenomics Database, MeSH C485419

Interactions in context:
- spiruchostatin A inhibits the reaction [Phenylephrine results in increased expression of MYH7 mRNA] (PMID 15593114)
